(R)-S-Lactoyl-glutathione = Glutathione + Methyl-glyoxal ( Pyruvate metabolism )

Organism: Homo sapiens
Source: INOH (Pathway Commons 12) MI0031612

Steps:

Step 1: Lyase process
Reaction: (R)-S-Lactoyl-glutathione <=> Methyl-glyoxal + Glutathione
Location: cell
Catalyst: GLO1

Participating genes (1): GLO1